Possible Homo sapiens genes, matched automatically to the figure's text: GDNF, RET, FOS, MYCN

Caption: GDNF dimerizes and binds to the GFRα-1/RET receptor complex. A: Binding of GDNF activates RET, which triggers SRC kinase phosphorylation and the downstream activation of PI3K/AKT. Ultimately the transcription factor MYCN is up-regulated. B: Binding of GDNF also can activate the RAS-mediated signaling pathway, which triggers ERK1/2 phosphorylation and up-regulation of the transcription factor FOS.
Paper: Human spermatogonial stem cells: a possible origin for spermatocytic seminoma. Reham Waheeb, et al. Int J Androl. ;34(4 Pt 2):e296-e305. PMC3146023, Figure 3
Pathway figure: Human spermatogonial stem cells: a possible origin for spermatocytic seminoma
